iCBG21FR (BioModels MODEL2102050001): G cgb00590
Organism: Corynebacterium glutamicum ATCC 13032
1 reaction and 1 gene.

1. Glutathione peridoxase, EC 1.11.1.9
   Hydrogen peroxide + 2 Reduced glutathione => Oxidized glutathione + 2 H2O  (cytosol)
   Genes: lcl_NC_006958_1_prot_WP_011015234_1_2471